Glycan: (Gal)1 (GalNAc)1 (GlcNAc)4 (Man)3 (Neu5Ac)2
KEGG glycan G03909

## Properties
  Mass: 2265.1
  Composition: (Gal)1 (GalNAc)1 (GlcNAc)4 (Man)3 (Neu5Ac)2

## Cross-references
  CCSD
  GlyTouCan: G38625SV
  JCGGDB: JCGG-STR010548
